Kinetic measurements of one enzymatic reaction
Rhodococcus erythropolis: NDMA-dependent alcohol dehydrogenase (EC 1.1.99.36).
  - forward direction; rate law Allosteric feedback inhibition; pH 7, 20 °C; concentration(3-Methylheptan-4-ol) 1e-06 to 0.2 M, Vmax 0.00011 mol s^-1 g^-1, concentration(N,N-Dimethyl-4-nitrosoaniline) 2.8e-05 M, Vmax/Km(3-Methylheptan-4-ol) 12.17 s^-1 g^-1, Km(3-Methylheptan-4-ol) 0.0091 M

Reaction: N,N-Dimethyl-4-nitrosoaniline + 3-Methylheptan-4-ol <-> 4-(Hydroxylamino)-N,N-dimethylaniline + 3-Methylheptan-4-one (SABIO-RK)